Left side:
- (5Z,8Z,11Z,14Z,17Z)-eicosapentaenoate [all-cis-5,8,11,14,17-icosapentaenoate]: CHEBI:58562; formula C20H29O2, charge -1; SMILES CC/C=C\C/C=C\C/C=C\C/C=C\C/C=C\CCCC(=O)[O-]
- AH2 [hydrogen donor]: CHEBI:17499; formula H2R, charge 0; SMILES [H]*[H]
- O2 [dioxygen]: CHEBI:15379; formula O2, charge 0; SMILES O=O
Right side:
- (18R)-hydroxy-(5Z,8Z,11Z,14Z,16E)-eicosapentaenoate [18(R)-HEPE(1−)]: CHEBI:90818; formula C20H29O3, charge -1; SMILES CC[C@@H](O)/C=C/C=C\C/C=C\C/C=C\C/C=C\CCCC(=O)[O-]
- A [hydrogen acceptor]: CHEBI:13193; formula R, charge 0; SMILES *
- H2O [water]: CHEBI:15377; formula H2O, charge 0; SMILES O
Reaction SMILES (left to right): CC/C=C\C/C=C\C/C=C\C/C=C\C/C=C\CCCC(=O)[O-].[H]*[H].O=O>>CC[C@@H](O)/C=C/C=C\C/C=C\C/C=C\C/C=C\CCCC(=O)[O-].*.[H]O[H]
Status: approved, chemically balanced.

Enzymes curated in Swiss-Prot (9 proteins, 9 organisms):
- Homo sapiens (Human): PTGS2, Prostaglandin G/H synthase 2 (P35354; physiological direction left-to-right; experimental; PMID:11034610, PMID:11192938, PMID:21206090)
- Bos taurus (Bovine): PTGS2, Prostaglandin G/H synthase 2 (O62698; physiological direction left-to-right; by similarity)
- Cavia porcellus (Guinea pig): PTGS2, Prostaglandin G/H synthase 2 (P70682; physiological direction left-to-right; by similarity)
- Equus caballus (Horse): PTGS2, Prostaglandin G/H synthase 2 (O19183; physiological direction left-to-right; by similarity)
- Mus musculus (Mouse): Ptgs2, Prostaglandin G/H synthase 2 (Q05769; physiological direction left-to-right; by similarity)
- Neogale vison (American mink) (Mustela vison): PTGS2, Prostaglandin G/H synthase 2 (O62725; physiological direction left-to-right; by similarity)
- Oryctolagus cuniculus (Rabbit): PTGS2, Prostaglandin G/H synthase 2 (O02768; physiological direction left-to-right; by similarity)
- Ovis aries (Sheep): PTGS2, Prostaglandin G/H synthase 2 (P79208; physiological direction left-to-right; by similarity)
- Rattus norvegicus (Rat): Ptgs2, Prostaglandin G/H synthase 2 (P35355; physiological direction left-to-right; by similarity)

Literature: PMID:11192938, PMID:11034610

These participants make up RHEA:48836: (5Z,8Z,11Z,14Z,17Z)-eicosapentaenoate + AH2 + O2 = (18R)-hydroxy-(5Z,8Z,11Z,14Z,16E)-eicosapentaenoate + A + H2O
